Pathway: eIF5A hypusination
Organism: Dictyostelium discoideum (Social amoeba)

Class: Protein modification

Member: Probable deoxyhypusine synthase, gene dhps, UniProt Q54MQ7, EC 2.5.1.46
  [eIF5A protein]-L-lysine + spermidine = [eIF5A protein]-deoxyhypusine + propane-1,3-diamine [RHEA:33299]
  Cofactors: NAD(+)
  Function: Catalyzes the NAD-dependent oxidative cleavage of spermidine and the subsequent transfer of the butylamine moiety of spermidine to the epsilon-amino group of a critical lysine residue of the eIF-5A precursor protein to form the intermediate deoxyhypusine residue. This is the first step of the post-translational modification of that lysine into an unusual amino acid residue named hypusine. Hypusination is unique to mature eIF-5A factor and is essential for its function.
Member: Deoxyhypusine hydroxylase, gene dohh-1, UniProt Q556G4, EC 1.14.99.29
  [eIF5A protein]-deoxyhypusine + AH2 + O2 = [eIF5A protein]-hypusine + A + H2O [RHEA:14101]
  Cofactors: Fe(2+)
  Evidence for the pathway: by similarity
